Regulated entity: TBC1D25
Type: protein
Organism: Homo sapiens
Identifier: Q3MII6
Protein name: TBC1 domain family member 25

Curated causal relations that act on it:
GABARAP (Gamma-aminobutyric acid receptor-associated protein) up-regulates TBC1D25 by binding.
  Evidence (PMID 21383079; Homo sapiens): In this study, we report evidence demonstrating that oatl1, a putative rab guanosine triphosphatase-activating protein (gap), is a novel binding partner of atg8 homologues in mammalian cells. Oatl1 is recruited to isolation membranes and autophagosomes through direct interaction with atg8 homologues and is involved in the fusion between autophagosomes and lysosomes through its gap activity.